TLR4 abrogates the Th1 immune response through IRF1 and IFNB to prevent immunopathology during L. infantum infection
TLR4 abrogates the Th1 immune response through IRF1 and IFN-β to prevent immunopathology during L. infantum infection. Laís Amorim Sacramento, et al. PLoS Pathog. 2020 Mar;16(3):e1008435. PMC7135367, F8

(A) TLR4 through TRIF signaling leads to IRF1 activation and IFN-I production, and these effects hamper the Th1 response to prevent immunopathology during L. infantum infection. (B) The absence of TLR4 signaling and IFN-I production contributes to the Th1 response and restricts parasite replication but causes immunopathology. In humans, the TLR4 and IFN-I pathways are positively modulated in asymptomatic subjects compared with VL patients, and this finding provides direct evidence that TLR4-IFN-I signaling is related to the prevention of the severe form of VL.

Text mining of the figure suggests these Homo sapiens genes: TLR4, IRF1, IL12A, IL12B
